CBP6 (SGD:S000000324)
Organism: Saccharomyces cerevisiae S288C
Type: Gene Ontology causal activity model

Annotated activities:
- CBP6 acts in positive regulation of mitochondrial translation [mutant phenotype: PMID 21670217]
- CBP6 acts in mitochondrial respiratory chain complex III assembly [physical interaction: PMID 21670217]
- CBP6 has ribosome binding [direct assay: PMID 21670217]
- CBP6 has ribosome binding; input CBP3 [physical interaction: PMID 21670217]
Other statements:
- CBP6 (located in mitochondrial ribosome) [direct assay: PMID 21670217]
- CBP6 (located in mitochondrion) [high throughput direct assay: PMID 16823961]
- CBP6 (part of Cbp3p-Cbp6 complex) [physical interaction: PMID 21670217]